ETB1: pathway-derived functional interactions
Reactome functional interaction network. Organism: Homo sapiens.

- ETB1 is functionally linked, without direction, to [same complex, same reaction] EDN1.